Organism: Escherichia coli K-12
Assembly: Heterooctadecamer

Components:
1. ftsH (ATP-dependent zinc metalloprotease FtsH, UniProt P0AAI3), 6 copies
2. hflC (Modulator of FtsH protease HflC, UniProt P0ABC3), 6 copies
3. hflK (Modulator of FtsH protease HflK, UniProt P0ABC7), 6 copies

Evidence: biological system reconstruction evidence based on inference from background scientific knowledge used in manual assertion (ECO:0005547)

Complex: FtsH-HflKC complex
Complex Portal accession: CPX-5046

Formation of this complex prevents the proteolytic cleavage of ftsH substrates such as unfolded secY (P0AGA2), the rpoH transcription factor (P0AGB3) and CII (P03042) the key tetrameric transcription factor determining the lysis/lysogeny decision for coliphage lambda.

Properties: hflK and hflC proteins form a multisubunit sub-complex that binds to the cytoplasmic membrane through single-membrane-spanning domains located near the N termini of each polypeptide, with the C-termini oligomerizing in the periplasmic space through right handed coiled-coils. ftsH forms a large hexameric ring via the N-terminal periplasmic region. Oligomerization is mainly driven by hydrophobic interactions and may need high local protein concentrations, which can be achieved by membrane anchoring.

Gene Ontology: plasma membrane protein complex (GO:0098797)